Pathway figure: Therapeutic mechanism related to natural products
Paper: TGF‐β/Smad and Wnt/β‐catenin signaling pathways are involved in renal fibrosis and its therapies. Jialiang Ying, et al. Clin Transl Med. 2020 Jul;10(3):e127. PMC7418797, FIGURE 1
Candidate Homo sapiens genes, from OCR of the figure and alias matching: HRAS, SMAD2, SMAD3, SMAD4, APC, ILK, SMAD7, CTNNB1

Caption: Therapeutic mechanism related to natural products. The mechanism of action of poricoic acids, poricoic acid ZG (PZG), poricoic acid ZH (PZH), poricoic acid ZC (PZC), poricoic acid ZD (PZD), and poricoic acid ZE (PZE), which are novel RAS inhibitors. The figure shows the interaction between TGF‐β/Smad signaling pathway and Wnt/β‐catenin signaling pathway. Among them, natural products selectively inhibit the phosphorylation of Smad3 induced by TGF‐β1 by inhibiting RAS and blocking the interaction between TGF‐βRI and Smad3. At the same time, it can eventually inhibit renal fibrosis by reducing the expression levels of Wnt and β‐catenin proteins
